Organism: Homo sapiens

Ligands in cell-cell communication lists:
1. IL17A (Interleukin-17A): listed by Baccin 2019 (via LIANA), CellTalkDB, ConnectomeDB2025, Guide to Pharmacology (via LIANA), LRdb, NicheNet v1, NicheNet v2, OmniPath ligrecextra, Qiao 2014, Ramilowski 2015, connectomeDB2020, iTALK; secreted ligand; literature supported; stimulation; cytokine; PMID 18684971, 17911633, 35863378, 19838198, 36260993
2. IL17F (Interleukin-17F): listed by CellTalkDB, ConnectomeDB2025, Guide to Pharmacology (via LIANA), LRdb, NicheNet v1, NicheNet v2, OmniPath ligrecextra, Qiao 2014; stimulation; PMID 28827714, 18684971, 32187518, 19838198, 17911633
3. FN1 (Fibronectin): listed by CellTalkDB, EMBRACE (via LIANA), LIANA consensus, LRdb, OmniPath ligrecextra, Ramilowski 2015, iTALK; putative; PMID 32196115
4. IL17C (Interleukin-17C): listed by Kirouac 2010 (via LIANA), OmniPath ligrecextra
5. interleukin 17C (IL17C): listed by Kirouac 2010

Receptor: IL17RC
Protein name: Interleukin-17 receptor C